N(8)-citryl-spermidine + 3,4-dihydroxybenzoyl-[aryl-carrier protein] = N(1)-(3,4-dihydroxybenzoyl)-N(8)-citryl-spermidine + holo-[aryl-carrier protein] + H(+)
Rhea reaction RHEA:64028

Participants:
- N(8)-citryl-spermidine [N-citryl-spermidine zwitterion]: CHEBI:149586; formula C13H25N3O6, charge 0; SMILES [NH3+]CCC[NH2+]CCCCNC(=O)CC(O)(CC(=O)[O-])C(=O)[O-]
- 3,4-dihydroxybenzoyl-[aryl-carrier protein]: GENERIC:15941; reactive part O-[S-(3,4-dihydroxybenzoyl)pantetheine-4'-phosphoryl]serine residue (CHEBI:144963)
- N(1)-(3,4-dihydroxybenzoyl)-N(8)-citryl-spermidine [N1-(3,4-dihydroxybenzoyl)-N8-citryl-spermidine (1−)]: CHEBI:149593; formula C20H28N3O9, charge -1; SMILES O=C([O-])CC(O)(CC(=O)NCCCC[NH2+]CCCNC(=O)c1ccc(O)c(O)c1)C(=O)[O-]
- holo-[aryl-carrier protein]: GENERIC:15903; reactive part O-(pantetheine-4'-phosphoryl)-L-serine residue (CHEBI:64479)
- H(+) [hydron]: CHEBI:15378; formula H, charge 1; SMILES [H+]
Reaction SMILES (left to right): [NH3+]CCC[NH2+]CCCCNC(=O)CC(O)(CC(=O)[O-])C(=O)[O-].*N[C@@H](COP(=O)([O-])OCC(C)(C)[C@@H](O)C(=O)NCCC(=O)NCCSC(=O)C1=CC=C(O)C(O)=C1)C(*)=O>>O=C([O-])CC(O)(CC(=O)NCCCC[NH2+]CCCNC(=O)C1=CC=C(O)C(O)=C1)C(=O)[O-].*N[C@@H](COP(=O)([O-])OCC(C)(C)[C@@H](O)C(=O)NCCC(=O)NCCS)C(*)=O.[H+]
Status: approved, chemically balanced.

Enzymes curated in Swiss-Prot (1 proteins, 1 organisms):
- Bacillus anthracis: asbE, Petrobactin synthase (Q81RQ5; experimental; PMID:22408253)

Literature: PMID:27425635, PMID:20466767, PMID:22408253, PMID:17346033
